Ma2007_HumanMetabol_woEnergy (BioModels MODEL2021729243) (part 10 of 11)

Publication: PMID 17882155

1904. R04208: 2-(Formamido)-N1-(5'-phosphoribosyl)acetamidine => Aminoimidazole ribotide
1905. R04378: 1-(5'-Phosphoribosyl)-5-amino-4-imidazolecarboxamide => 5-Amino-4-imidazolecarboxyamide
1906. R04209: 1-(5-Phospho-D-ribosyl)-5-amino-4-imidazolecarboxylate <=> Aminoimidazole ribotide
1907. R04591: 1-(5-Phospho-D-ribosyl)-5-amino-4-imidazolecarboxylate => 1-(5'-Phosphoribosyl)-5-amino-4-(N-succinocarboxamide)-imidazole
1908. R04559: 1-(5'-Phosphoribosyl)-5-amino-4-(N-succinocarboxamide)-imidazole <=> 1-(5'-Phosphoribosyl)-5-amino-4-imidazolecarboxamide
1909. R02748: Deoxyinosine <=> Hypoxanthine
1910. R00187: P1,P3-Bis(5'-adenosyl) triphosphate => ADP
1911. RE3196: Reduced glutaredoxin <=> dADP
1912. RE3352: 5-Hydroxyisourate <=> Allantoin
1913. RE2605: urate radical <=> Urate
1914. RE3485: timnodonate => 5-hydroperoxy-EPA
1915. RE3487: timnodonate => 15(S)-hydroperoxy-EPE
1916. RE3497: timnodonate => PGH3
1917. RE3505: timnodonate => 11R-HEPE
1918. RE3504: timnodonate => 18R-HEPE
1919. RE3488: timnodonate => 15(R)-hydroperoxy-EPE
1920. RE3486: 5-hydroperoxy-EPA <=> leukotriene A5
1921. RE3493: 5-hydroperoxy-EPA <=> 5-HEPE
1922. RE3491: leukotriene A5 <=> leukotriene B5
1923. RE3492: leukotriene A5 <=> 5,12-dihydroxy-6E-LTB5
1924. RE3495: leukotriene A5 <=> leukotriene C5
1925. RE3490: 15(S)-hydroperoxy-EPE <=> 15(S)-HEPE
1926. RE3498: 15(R)-HEPE => 5(S),6(S)-epoxy-15(R)-HEPE
1927. RE3506: leukotriene B5 => 20-hydroxy-leukotriene B5
1928. RE3502: 5-HEPE <=> 5-oxo-EPE
1929. RE3494: leukotriene C5 <=> leukotriene D5
1930. RE3496: PGH3 <=> Prostaglandin E3
1931. RE3503: 18R-HEPE => 5,6-epoxy,18R-HEPE
1932. RE3489: 15(R)-hydroperoxy-EPE <=> 15(R)-HEPE
1933. RE3501: 5(S),6(S)-epoxy-15(R)-HEPE <=> 15-epi-lipoxin A5
1934. RE3500: 5(S),6(S)-epoxy-15(R)-HEPE <=> 15-epi-lipoxin B5
1935. RE3499: 5,6-epoxy,18R-HEPE <=> 5,12,18R-TriHEPE
1936. R00156: UDP <=> UTP
1937. R00155: UDP => UMP
1938. R00287: UDPglucose => UMP
1939. R00438: RNA <=> UDP
1940. R00440: RNA <=> CDP
1941. R00512: CMP => CDP
1942. R00511: CMP => Cytidine
1943. R00442: CTP <=> RNA
1944. R00569: CTP => CDP
1945. R00575: L-Glutamine => Carbamoyl phosphate
1946. R00157: UTP => UDP
1947. R00159: UTP => UDP
1948. R00659: UTP => UDP
1949. R00443: UTP <=> RNA
1950. R00571: UTP => CTP
1951. R00573: UTP => CTP
1952. R00662: UTP => UMP
1953. RE0456: UTP <=> dUTP
1954. R00158: UMP => UDP
1955. R00966: UMP => Uracil
1956. R00963: UMP => Uridine
1957. R01055: Uracil => Pseudouridine 5'-phosphate
1958. R00514: CDP => CMP
1959. R00570: CDP <=> CTP
1960. RE1580: CDP <=> dCDP
1961. R01397: Carbamoyl phosphate + L-Aspartate => N-Carbamoyl-L-aspartate
1962. R01570: Thymidine => Thymine + 2-Deoxy-D-ribose 1-phosphate
1963. R01567: Thymidine => dTMP
1964. R01663: dCMP => dUMP
1965. R01665: dCMP => dCDP
1966. R01664: dCMP => Deoxycytidine
1967. R00964: Uridine => UMP
1968. R00967: Uridine => UMP
1969. R00968: Uridine => UMP
1970. R00970: Uridine => UMP
1971. R01549: Uridine => UMP
1972. R01880: Uridine => UMP
1973. R02097: Uridine => UMP
1974. R02327: Uridine => UMP
1975. R02332: Uridine => UMP
1976. R01876: Uridine <=> Uracil
1977. R01867: (S)-Dihydroorotate => Orotate
1978. R01993: (S)-Dihydroorotate <=> N-Carbamoyl-L-aspartate
1979. R02016: Thioredoxin <=> Oxidized thioredoxin
1980. R02092: dTDP => dTMP
1981. R02093: dTDP => dTTP
1982. RE0453: dTDP <=> dTTP
1983. RE2954: dTDP <=> dTTP
1984. R01569: dTMP => Thymidine
1985. R02094: dTMP => dTDP
1986. RE0452: dTMP <=> dTDP
1987. R02101: dUMP <=> dTMP
1988. R02098: dUMP => dUDP
1989. R00978: 5,6-Dihydrouracil <=> Uracil
1990. R02269: 5,6-Dihydrouracil <=> 3-Ureidopropionate
1991. R00377: dCTP <=> DNA
1992. R00378: dTTP <=> DNA
1993. R02095: dTTP => dTDP
1994. R02100: dUTP => dUMP
1995. R00513: Cytidine => CMP
1996. R00516: Cytidine => CMP
1997. R00517: Cytidine => CMP
1998. R00962: Cytidine => CMP
1999. R01548: Cytidine => CMP
2000. R02091: Cytidine => CMP
2001. R02096: Cytidine => CMP
2002. R02371: Cytidine => CMP
2003. R02372: Cytidine => CMP
2004. R01878: Cytidine => Uridine
2005. R02483: Deoxyuridine => Uracil
2006. R02099: Deoxyuridine => dUMP
2007. RE1530: Deoxyuridine <=> dUMP
2008. R02024: dCDP <=> CDP
2009. R02326: dCDP <=> dCTP
2010. RE2967: dCDP <=> dCTP
2011. R01666: Deoxycytidine => dCMP
2012. R02485: Deoxycytidine => Deoxyuridine
2013. R01415: 5,6-Dihydrothymine <=> Thymine
2014. R03055: 5,6-Dihydrothymine <=> 3-Ureidoisobutyrate
2015. R00965: Orotidine 5'-phosphate => UMP
2016. R01870: Orotidine 5'-phosphate => Orotate + 5-Phospho-alpha-D-ribose 1-diphosphate
2017. R02018: dUDP <=> UDP
2018. R02331: dUDP <=> dUTP
2019. R00905: 3-Ureidopropionate => beta-Alanine
2020. R04666: 3-Ureidoisobutyrate => 3-Aminoisobutanoate
2021. R00969: P1,P4-Bis(5'-uridyl) tetraphosphate => UTP
2022. RE1515: Reduced glutaredoxin <=> dUDP
2023. R01177: Acetyl-CoA + Butanoyl-CoA <=> CoA + 3-Oxohexanoyl-CoA
2024. R01274: Palmitoyl-CoA => Hexadecanoic acid
2025. R01923: Palmitoyl-CoA => L-Palmitoylcarnitine
2026. R01278: Palmitoyl-CoA <=> trans-Hexadec-2-enoyl-CoA
2027. R01279: Palmitoyl-CoA => trans-Hexadec-2-enoyl-CoA
2028. R02487: Glutaryl-CoA => Crotonoyl-CoA
2029. R03858: Lauroyl-CoA + Acetyl-CoA <=> CoA + 3-Oxotetradecanoyl-CoA
2030. R03856: Lauroyl-CoA <=> 2-trans-Dodecenoyl-CoA
2031. R03857: Lauroyl-CoA => 2-trans-Dodecenoyl-CoA
2032. R03778: Octanoyl-CoA + Acetyl-CoA <=> CoA + 3-Oxodecanoyl-CoA
2033. R03776: Octanoyl-CoA <=> trans-Oct-2-enoyl-CoA
2034. R03777: Octanoyl-CoA => trans-Oct-2-enoyl-CoA
2035. R03991: Tetradecanoyl-CoA + Acetyl-CoA <=> CoA + 3-Oxopalmitoyl-CoA
2036. R03989: Tetradecanoyl-CoA <=> trans-Tetradec-2-enoyl-CoA
2037. R03990: Tetradecanoyl-CoA => trans-Tetradec-2-enoyl-CoA
2038. R04737: (S)-3-Hydroxyhexadecanoyl-CoA <=> 3-Oxopalmitoyl-CoA
2039. R04738: (S)-3-Hydroxyhexadecanoyl-CoA <=> trans-Hexadec-2-enoyl-CoA
2040. R04739: (S)-3-Hydroxytetradecanoyl-CoA <=> 3-Oxotetradecanoyl-CoA
2041. R04740: (S)-3-Hydroxytetradecanoyl-CoA <=> trans-Tetradec-2-enoyl-CoA
2042. R04170: (S)-3-Hydroxydodecanoyl-CoA <=> 2-trans-Dodecenoyl-CoA
2043. R04741: (S)-3-Hydroxydodecanoyl-CoA <=> 3-Oxododecanoyl-CoA
2044. R04743: (S)-Hydroxydecanoyl-CoA <=> 3-Oxodecanoyl-CoA
2045. R04744: (S)-Hydroxydecanoyl-CoA <=> trans-Dec-2-enoyl-CoA + H2O
2046. R04745: (S)-Hydroxyoctanoyl-CoA <=> 3-Oxooctanoyl-CoA
2047. R04746: (S)-Hydroxyoctanoyl-CoA <=> trans-Oct-2-enoyl-CoA
2048. R04748: (S)-Hydroxyhexanoyl-CoA <=> 3-Oxohexanoyl-CoA
2049. R04749: (S)-Hydroxyhexanoyl-CoA <=> trans-Hex-2-enoyl-CoA
2050. R04747: Hexanoyl-CoA + Acetyl-CoA <=> CoA + 3-Oxooctanoyl-CoA
2051. R04751: Hexanoyl-CoA => trans-Hex-2-enoyl-CoA
2052. R06985: trans-Hex-2-enoyl-CoA <=> Hexanoyl-CoA
2053. R04742: Decanoyl-CoA + Acetyl-CoA <=> CoA + 3-Oxododecanoyl-CoA
2054. R04753: Decanoyl-CoA <=> trans-Dec-2-enoyl-CoA
2055. R04754: Decanoyl-CoA => trans-Dec-2-enoyl-CoA
2056. R03595: Selenide => Selenophosphate
2057. R04773: Selenomethionine => Selenomethionyl-tRNA(Met)
2058. R04771: Selenomethionine => Se-Adenosylselenomethionine
2059. RN0001: Selenomethionine => Selenomethionine se-oxide
2060. R04928: Adenylylselenate => 3'-Phosphoadenylylselenate
2061. R03599: Selenocysteine + Reduced acceptor <=> Selenide
2062. R04935: Se-Methylselenocysteine <=> gamma-Glutamyl-Se-methylselenocysteine
2063. R04936: Se-Adenosylselenohomocysteine => Selenohomocysteine
2064. R04929: Selenate => Adenylylselenate
2065. RN0002: Selenohomocysteine => Selenomethionine
2066. R04942: Selenohomocysteine => Selenocystathionine
2067. R04930: Selenocystathionine => Selenocysteine
2068. R01123: Isopentenyl diphosphate <=> Dimethylallyl diphosphate
2069. R01451: Cholesterol <=> Cholesta-5,7-dien-3beta-ol
2070. R01456: Cholesterol <=> Cholesta-5,7-dien-3beta-ol
2071. R01658: Dimethylallyl diphosphate + Isopentenyl diphosphate => Geranyl diphosphate
2072. RE3372: Dimethylallyl diphosphate + trans,trans-Farnesyl diphosphate <=> trans,trans,cis-geranyl-geranyl-PP
2073. RE3590: Dimethylallyl diphosphate + trans,trans,cis-geranyl-geranyl-PP <=> Dehydrodolichol diphosphate
2074. R02003: Geranyl diphosphate + Isopentenyl diphosphate => trans,trans-Farnesyl diphosphate
2075. RE3589: Dolichol <=> dehydrodolichol
2076. R02082: (R)-Mevalonate <=> (S)-3-Hydroxy-3-methylglutaryl-CoA
2077. R02245: (R)-Mevalonate => (R)-5-Phosphomevalonate
2078. R02061: trans,trans-Farnesyl diphosphate + Isopentenyl diphosphate => Geranylgeranyl diphosphate
2079. R00702: trans,trans-Farnesyl diphosphate => Presqualene diphosphate
2080. R05555: trans,trans-Farnesyl diphosphate <=> trans,trans,cis-Geranylgeranyl diphosphate
2081. R02874: Squalene => (S)-2,3-Epoxysqualene
2082. RE3182: Squalene => (S)-2,3-Epoxysqualene
2083. R03199: (S)-2,3-Epoxysqualene <=> Lanosterol
2084. R03245: (R)-5-Phosphomevalonate => (R)-5-Diphosphomevalonate
2085. R01121: (R)-5-Diphosphomevalonate => Isopentenyl diphosphate
2086. RE2220: Cholesta-5,7-dien-3beta-ol => 27alpha-hydroxy-7-dehydrocholesterol
2087. R03310: 5alpha-Cholest-7-en-3beta-ol => Cholesta-5,7-dien-3beta-ol
2088. R03690: Lanosterol => 14-Demethyllanosterol
2089. RE2407: Lanosterol <=> 24,25-Dihydrolanosterol
2090. RE3181: Lanosterol <=> 4,4-Dimethyl-5alpha-cholesta-8,14,24-trien-3beta-ol
2091. RE3129: Desmosterol <=> Cholesterol
2092. R02872: Presqualene diphosphate => Squalene
2093. R04669: 14-Demethyllanosterol => Zymosterol
2094. R05639: 14-Demethyllanosterol <=> 4,4-Dimethyl-5alpha-cholesta-8,14,24-trien-3beta-ol
2095. RE3180: 24,25-Dihydrolanosterol <=> 4,4-dimethylcholesta-8(9),14-dien-3beta-ol
2096. R04804: Zymosterol <=> 5alpha-Cholesta-7,24-dien-3beta-ol
2097. RE3127: 5alpha-Cholesta-7,24-dien-3beta-ol => cholesta-5,7,24-trien-3beta-ol
2098. RE3591: Dehydrodolichol diphosphate <=> dehydrodolichyl-P
2099. R05556: trans,trans,cis-Geranylgeranyl diphosphate <=> Dehydrodolichol diphosphate
2100. RE3134: 4,4-dimethylcholesta-8(9),14-dien-3beta-ol <=> 4,4-dimethylcholesta-8(9)-en-3beta-ol
2101. RE3133: 4,4-dimethylcholesta-8(9)-en-3beta-ol <=> cholesta-8(9)-en-3beta-ol
2102. RE3136: cholesta-8(9)-en-3beta-ol <=> 5alpha-Cholest-7-en-3beta-ol
2103. RE2410: cholesta-5,7,24-trien-3beta-ol <=> Desmosterol
2104. RE3592: dehydrodolichyl-P <=> dehydrodolichol
2105. RE0361: CoA + 2-Oxoglutarate <=> Succinyl-CoA
2106. R00621: 2-Oxoglutarate + Thiamin diphosphate => 3-Carboxy-1-hydroxypropyl-ThPP + CO2
2107. R00726: Oxaloacetate => Phosphoenolpyruvate
2108. R00405: Succinate <=> Succinyl-CoA
2109. R00432: Succinate <=> Succinyl-CoA
2110. R00727: Succinate <=> Succinyl-CoA
2111. R00408: Succinate <=> Fumarate
2112. R00412: Succinate <=> Fumarate
2113. R02164: Succinate <=> Fumarate
2114. R02570: Succinyl-CoA + Dihydrolipoamide <=> S-Succinyldihydrolipoamide
2115. R00342: (S)-Malate <=> Oxaloacetate
2116. R01082: (S)-Malate <=> Fumarate
2117. R00351: Citrate + CoA => Acetyl-CoA + Oxaloacetate
2118. R00352: Citrate + CoA => Acetyl-CoA + Oxaloacetate
2119. R00362: Citrate <=> Acetate + Oxaloacetate
2120. R01324: Citrate <=> Isocitrate
2121. R01325: Citrate <=> cis-Aconitate
2122. R00709: Isocitrate => 2-Oxoglutarate + CO2
2123. R01900: Isocitrate <=> cis-Aconitate
2124. R01899: Isocitrate <=> Oxalosuccinate
2125. R00268: Oxalosuccinate => 2-Oxoglutarate + CO2
2126. R03316: 3-Carboxy-1-hydroxypropyl-ThPP + Lipoamide => S-Succinyldihydrolipoamide + Thiamin diphosphate
2127. RE3248: 3alpha,7alpha,12alpha-Trihydroxy-5beta-cholest-24-enoyl-CoA <=> 24(R),25(R)-varanoyl-CoA
2128. RE3247: 25(S)-trihydroxycoprostanoyl-CoA => 3alpha,7alpha,12alpha-Trihydroxy-5beta-cholest-24-enoyl-CoA
2129. RE2624: 25(S)-trihydroxycoprostanoyl-CoA <=> 25(R)-trihydroxycoprostanoyl-CoA
2130. RE3250: 24(R),25(R)-varanoyl-CoA <=> 24-oxo-25(R)-trihydroxycoprostanoyl-CoA
2131. RE3249: 24-oxo-25(R)-trihydroxycoprostanoyl-CoA <=> Choloyl-CoA
2132. R03664: L-Tryptophan + tRNA(Trp) => L-Tryptophanyl-tRNA(Trp)
2133. R00677: L-Tryptophan => Indolepyruvate + NH3
2134. R00685: L-Tryptophan => Tryptamine
2135. R01814: L-Tryptophan => 5-Hydroxy-L-tryptophan
2136. R00678: L-Tryptophan => Formylkynurenine
2137. RE2475: L-Tryptophan <=> beta-carboline
2138. R00987: L-Kynurenine => Anthranilate
2139. R01956: L-Kynurenine <=> 4-(2-Aminophenyl)-2,4-dioxobutanoate
2140. RE1233: L-Kynurenine <=> 4-Hydroxy-2-quinolinecarboxylic acid
2141. R01960: L-Kynurenine => 3-Hydroxy-L-kynurenine
2142. RE2065: Tryptamine + Formaldehyde <=> Propanal + 1,2,3,4-tetrahydroisoquinoline
2143. RE2128: Tryptamine + Formaldehyde <=> 1,2,3,4-tetrahydro-beta-carboline
2144. R02173: Tryptamine => Indole-3-acetaldehyde
2145. R02174: Tryptamine => N-Methyltryptamine
2146. R02665: 3-Hydroxyanthranilate => 2-Amino-3-carboxymuconate semialdehyde
2147. R02670: 3-Hydroxyanthranilate => Cinnavalininate
2148. R02678: Indole-3-acetaldehyde <=> Indole-3-acetate
2149. R02701: 5-Hydroxy-L-tryptophan => 3-(2-Aminoethyl)-1H-indol-5-ol
2150. R02702: 5-Hydroxy-L-tryptophan => 5-Hydroxy-N-formylkynurenine
2151. RE2129: 3-(2-Aminoethyl)-1H-indol-5-ol + Formaldehyde <=> 6-hydroxy-1,2,3,4-tetrahydro-beta-carboline
2152. R02911: 3-(2-Aminoethyl)-1H-indol-5-ol => N-Acetylserotonin
2153. R02908: 3-(2-Aminoethyl)-1H-indol-5-ol => 5-Hydroxyindoleacetaldehyde + NH3
2154. R02909: 3-(2-Aminoethyl)-1H-indol-5-ol => Formyl-5-hydroxykynurenamine
2155. R02910: 3-(2-Aminoethyl)-1H-indol-5-ol => N-Methylserotonin
2156. RE2476: alpha-D-Mannose + L-Tryptophan <=> 1-(1,2,3,4,5-pentahydroxypent-1-yl)-1,2,3,4-tetrahydro-beta-carboline-3-carboxylate
2157. RE2133: Indole-3-acetate => methyl indole-3-acetate
2158. R03130: N-Acetylserotonin => Melatonin
2159. RE2431: N-Acetylserotonin <=> 5-sulfatoxy-N-acetylserotonin
2160. RE2439: Melatonin + O2.- <=> Formyl-N-acetyl-5-methoxykynurenamine
2161. RE2426: Melatonin + hydroxyl radical <=> 6-Hydroxymelatonin
2162. RE2601: Melatonin + hydroxyl radical <=> melatonin radical
2163. R03628: Melatonin => Formyl-N-acetyl-5-methoxykynurenamine
2164. R03629: Melatonin => 6-Hydroxymelatonin
2165. R01958: Formylkynurenine => L-Kynurenine
2166. R03936: Formylkynurenine => Formylanthranilate
2167. RE2594: Xanthurenic acid <=> oxoxanthurenate
2168. R03096: Indole-3-acetamide => Indole-3-acetate
2169. R02668: 3-Hydroxy-L-kynurenine <=> 3-Hydroxyanthranilate
2170. RE2349: 3-Hydroxy-L-kynurenine <=> Xanthurenic acid
2171. R04171: 3-Hydroxy-L-kynurenine <=> 4-(2-Amino-3-hydroxyphenyl)-2,4-dioxobutanoate
2172. RE0549: 2-Aminomuconate semialdehyde <=> Picolinic acid
2173. RE0547: 2-Amino-3-carboxymuconate semialdehyde <=> Pyridine-2,3-dicarboxylate
2174. R04323: 2-Amino-3-carboxymuconate semialdehyde => 2-Aminomuconate semialdehyde
2175. R04903: 5-Hydroxyindoleacetaldehyde <=> 5-Hydroxyindoleacetate
2176. R04904: 5-Hydroxyindoleacetaldehyde => 5-Hydroxyindoleacetate
2177. R04905: 5-Hydroxyindoleacetate => 5-Methoxyindoleacetate
2178. R04907: 3-Hydroxykynurenamine => 4,8-Dihydroxyquinoline
2179. R04908: 5-Hydroxykynurenamine => 4,6-Dihydroxyquinoline
2180. R04909: 5-Hydroxykynurenamine => 5-Hydroxykynurenine
2181. RE2440: Formyl-N-acetyl-5-methoxykynurenamine <=> N-acetyl-5-methoxykynuramine
2182. RE2425: 6-Hydroxymelatonin <=> 6-hydroxymelatonin sulfate
2183. R04911: 5-Hydroxy-N-formylkynurenine => 5-Hydroxykynurenine
2184. R00988: Formylanthranilate => Anthranilate
2185. RE1711: 5-hydroxytryptophol <=> 5-Hydroxyindoleacetaldehyde
2186. RE2562: 5-hydroxytryptophol => 5-methoxytryptophol
2187. RE2596: 3-hydroxykynurenine-O-beta-D-glucoside <=> xanthurenate-8-O-beta-D-glucoside
2188. RE2442: 3-hydroxykynurenine-O-beta-D-glucoside <=> 4-(2-amino-3-hydroxyphenyl)-4-oxobutanoic acid O-glucoside
2189. RE2443: 3-hydroxykynurenine-O-beta-D-glucoside <=> glutathionyl-3-hydroxykynurenine glucoside
2190. RE2595: oxoxanthurenate <=> di-oxoxanthurenate
2191. RE2477: beta-carboline => Harman
2192. RE2746: hydroxyl radical + melatonin radical <=> cyclic 3-hydroxymelatonin
2193. RE2540: 3'-Phosphoadenylyl sulfate + 4-(2-Aminoethyl)-1,2-benzenediol => Adenosine 3',5'-bisphosphate + Dopamine 3-O-sulfate
2194. RE1465: L-Phenylalanine + Tetrahydrobiopterin => L-Tyrosine + Dihydrobiopterin
2195. R03660: L-Phenylalanine + tRNA(Phe) => L-Phenylalanyl-tRNA(Phe)
2196. R01795: L-Phenylalanine => L-Tyrosine
2197. R00689: L-Phenylalanine => Phenylpyruvate
2198. R00692: L-Phenylalanine <=> Phenylpyruvate
2199. R00694: L-Phenylalanine <=> Phenylpyruvate
2200. R00698: L-Phenylalanine <=> 2-Phenylacetamide
2201. R00699: L-Phenylalanine => Phenethylamine
2202. RE3062: L-Tyrosine + Tetrahydrobiopterin => 3,4-Dihydroxy-L-phenylalanine + Dihydrobiopterin
2203. RE0026: L-Tyrosine + 3,4-Dihydroxy-L-phenylalanine => 3,4-Dihydroxy-L-phenylalanine + Dopaquinone
2204. RE0941: L-Tyrosine + Iodide <=> 3-Iodo-L-tyrosine
2205. R02918: L-Tyrosine + tRNA(Tyr) <=> L-Tyrosyl-tRNA(Tyr)
2206. R00731: L-Tyrosine => 3,4-Dihydroxy-L-phenylalanine
2207. R01815: L-Tyrosine => 3,4-Dihydroxy-L-phenylalanine
2208. R00736: L-Tyrosine => Tyramine
2209. R00729: L-Tyrosine => 3-(4-Hydroxyphenyl)pyruvate
2210. R00734: L-Tyrosine <=> 3-(4-Hydroxyphenyl)pyruvate
2211. RE1918: Acetaldehyde + 4-(2-Aminoethyl)-1,2-benzenediol <=> (-)-Salsolinol
2212. RE1925: Acetaldehyde + Epinine <=> N-methylsalsolinol
2213. RE1915: L-Cysteine + Dopaquinone <=> 5-S-cysteinyldopa
2214. R01364: Acetoacetate + Fumarate => 4-Fumarylacetoacetate
2215. R01378: Phenylpyruvate <=> enol-Phenylpyruvate
2216. R01372: Phenylpyruvate => 2-Hydroxyphenylacetate
2217. R02078: 3,4-Dihydroxy-L-phenylalanine + L-Tyrosine => Dopaquinone + 3,4-Dihydroxy-L-phenylalanine
2218. R02080: 3,4-Dihydroxy-L-phenylalanine => 4-(2-Aminoethyl)-1,2-benzenediol
2219. RE2122: 3,4-Dihydroxy-L-phenylalanine => 3-O-methyldopa
2220. RE3061: 3,4-Dihydroxy-L-phenylalanine <=> L-dopa 3-O-sulfate
2221. RE2124: Tyramine => N-Methyltyramine
2222. R02383: Tyramine => 4-(2-Aminoethyl)-1,2-benzenediol
2223. RE2781: Tyramine => 4-(2-Aminoethyl)-1,2-benzenediol
2224. R02382: Tyramine => 4-Hydroxyphenylacetaldehyde
2225. R02519: Homogentisate => 4-Maleylacetoacetate
2226. RE2132: L-Noradrenaline + Formaldehyde <=> 4,6,7-trihydroxy-1,2,3,4-tetrahydroisoquinoline
2227. R02533: L-Noradrenaline => L-Adrenaline
2228. R02532: L-Noradrenaline => 3,4-Dihydroxymandelaldehyde
2229. R02534: L-Noradrenaline => L-Normetanephrine
2230. RN0014: L-Noradrenaline => noradrenochrome
2231. RE2778: L-Noradrenaline <=> norepinephrine sulfate
2232. R02536: Phenylacetaldehyde <=> Phenylacetic acid
2233. R02537: Phenylacetaldehyde <=> Phenylacetic acid
2234. RE2049: 4-Hydroxyphenylacetate <=> 4-hydroxy-3-nitrophenylacetate
2235. RE0942: Iodide + 3-Iodo-L-tyrosine <=> 3,5-Diiodo-L-tyrosine
2236. RE2131: L-Adrenaline + Formaldehyde <=> N-methyl-4,6,7-trihydroxy-1,2,3,4-tetrahydroisoquinoline
2237. R02919: L-Adrenaline => 3,4-Dihydroxymandelaldehyde
2238. R02920: L-Adrenaline => L-Metanephrine
2239. RN0013: L-Adrenaline => adrenochrome
2240. RE2779: L-Adrenaline <=> epinephrine sulfate
2241. RE1917: Dopaquinone + 5-S-cysteinyldopa <=> 3,4-Dihydroxy-L-phenylalanine + 5-(S-L-cysteinyl)-dopaquinone
2242. RE1916: Dopaquinone <=> 5-S-glutathionyl-L-DOPA
2243. R03181: 4-Maleylacetoacetate <=> 4-Fumarylacetoacetate
2244. R03208: 3,5-Diiodo-L-tyrosine + H2O2 => O-(4-Hydroxy-3,5-diidophenyl)-3,5-diiodo-L-tyrosine
2245. R03953: 3,5-Diiodo-L-tyrosine => Triiodothyronine
2246. R03973: 3,5-Diiodo-L-tyrosine => 3-Iodo-L-tyrosine
2247. R03304: 3,4-Dihydroxyphenylacetate => Homovanillate
2248. R02521: 3-(4-Hydroxyphenyl)pyruvate => Homogentisate
2249. RE0437: 3-(4-Hydroxyphenyl)pyruvate => 4-Hydroxyphenylacetate
2250. R03342: 3-(4-Hydroxyphenyl)pyruvate <=> 2-Hydroxy-3-(4-hydroxyphenyl)propenoate
2251. R03673: L-Dopachrome <=> 5,6-Dihydroxyindole-2-carboxylate
2252. R03674: L-Dopachrome => 5,6-Dihydroxyindole
2253. RE3198: L-Dopachrome <=> 2-Carboxy-2,3-dihydro-5,6-dihydroxyindole
2254. RE1653: L-Dopachrome <=> dopachrome o-semiquinone
2255. RE2524: L-Dopachrome <=> 5-S-glutathionyl-dopachrome hydroquinone
2256. RE0909: O-(4-Hydroxy-3,5-diidophenyl)-3,5-diiodo-L-tyrosine <=> Iodide + Triiodothyronine
2257. R03734: O-(4-Hydroxy-3,5-diidophenyl)-3,5-diiodo-L-tyrosine <=> Triiodothyronine
2258. RE0913: O-(4-Hydroxy-3,5-diidophenyl)-3,5-diiodo-L-tyrosine => L-Thyroxine sulfate
2259. RE0920: O-(4-Hydroxy-3,5-diidophenyl)-3,5-diiodo-L-tyrosine => 3,5,3',5'-tetraiodo-L-thyronine-beta-D-glucuronoside
2260. RN0012: O-(4-Hydroxy-3,5-diidophenyl)-3,5-diiodo-L-tyrosine => 3,5,3',5'-tetraiodothyroacetate
2261. RN0016: N-Methyltyramine => Hordenine
2262. RE0907: Triiodothyronine <=> Iodide + 3,3'-diiodo-L-thyronine
2263. RE2621: Triiodothyronine <=> Iodide + 3,5-diiodo-L-thyronine
2264. RE0911: Triiodothyronine => 3,5,3'-triiodo-L-thyronine 4'-O-sulfate
2265. RE0922: Triiodothyronine => 3,5,3'-triiodo-L-thyronine-beta-D-glucuronoside
2266. RN0019: Triiodothyronine => 3,5,3'-triiodothyroacetate
2267. R02540: 2-Phenylacetamide => Phenylacetic acid
2268. R03539: 3-Iodo-L-tyrosine <=> L-Tyrosine
2269. RE1919: 4-(2-Aminoethyl)-1,2-benzenediol + Pyruvate <=> salsolinol 1-carboxylate
2270. RE2130: 4-(2-Aminoethyl)-1,2-benzenediol + Formaldehyde <=> 6,7-dihydroxy-1,2,3,4-tetrahydroisoquinoline
2271. RE1927: 4-(2-Aminoethyl)-1,2-benzenediol + 3,4-Dihydroxyphenylacetaldehyde <=> (R,S)-Norlaudanosoline
2272. R02535: 4-(2-Aminoethyl)-1,2-benzenediol => L-Noradrenaline
2273. R04300: 4-(2-Aminoethyl)-1,2-benzenediol => 3,4-Dihydroxyphenylacetaldehyde
2274. R04301: 4-(2-Aminoethyl)-1,2-benzenediol => 3-Methoxytyramine
2275. RE1924: 4-(2-Aminoethyl)-1,2-benzenediol => Epinine
2276. RE3095: 4-(2-Aminoethyl)-1,2-benzenediol <=> dopamine o-quinone
2277. R02695: 4-Hydroxyphenylacetaldehyde <=> 4-Hydroxyphenylacetate
2278. R02697: 4-Hydroxyphenylacetaldehyde <=> 4-Hydroxyphenylacetate
2279. R03300: 3,4-Dihydroxyphenylacetaldehyde <=> 3,4-Dihydroxyphenylacetate
2280. R03302: 3,4-Dihydroxyphenylacetaldehyde <=> 3,4-Dihydroxyphenylacetate
2281. RE3201: 5,6-Dihydroxyindole-2-carboxylate => 5,6-indolequinone-2-carboxylate
2282. R02613: Phenethylamine => Phenylacetaldehyde
2283. R04880: 3,4-Dihydroxyphenylethyleneglycol <=> 3,4-Dihydroxymandelaldehyde
2284. R04881: 3,4-Dihydroxyphenylethyleneglycol => 3-Methoxy-4-hydroxyphenylethyleneglycol
2285. R04882: 3,4-Dihydroxymandelaldehyde <=> 3,4-Dihydroxymandelate
2286. R04883: 3,4-Dihydroxymandelaldehyde <=> 3,4-Dihydroxymandelate
2287. R04884: 5,6-Dihydroxyindole => Indole-5,6-quinone
2288. RE0522: Indole-5,6-quinone => Melanin
2289. R04887: 3,4-Dihydroxymandelate => 3-Methoxy-4-hydroxymandelate
2290. R04888: 3-Methoxy-4-hydroxyphenylacetaldehyde <=> Homovanillate
2291. R04889: 3-Methoxy-4-hydroxyphenylacetaldehyde <=> Homovanillate
2292. R04891: 3-Methoxy-4-hydroxyphenylglycolaldehyde <=> 3-Methoxy-4-hydroxymandelate
2293. R04892: 3-Methoxy-4-hydroxyphenylglycolaldehyde <=> 3-Methoxy-4-hydroxymandelate
2294. RE1877: 3-Methoxy-4-hydroxyphenylglycolaldehyde <=> 3-Methoxy-4-hydroxymandelate
2295. RE3365: 3-Methoxy-4-hydroxymandelate <=> 3-methoxy-4-hydroxymandelate sulfate
2296. R04890: 3-Methoxytyramine => 3-Methoxy-4-hydroxyphenylacetaldehyde
2297. RE3366: 3-Methoxytyramine <=> 3-methoxytyramine sulfate
2298. R04894: L-Metanephrine => 3-Methoxy-4-hydroxyphenylglycolaldehyde
2299. R04893: L-Normetanephrine => 3-Methoxy-4-hydroxyphenylglycolaldehyde
2300. RE3197: 2-Carboxy-2,3-dihydro-5,6-dihydroxyindole <=> L-Dopachrome
2301. RE3233: Hordenine => N,N-dimethyldopaminequinone
2302. RE1922: (-)-Salsolinol => (-)-Salsoline
2303. RE2384: (-)-Salsolinol => (R)-1,2-dimethyl-5,6-dihydroxy-tetrahydroisoquinoline
2304. RE1923: (-)-Salsolinol => N-methylsalsolinol
2305. RE3204: 5-S-cysteinyldopa <=> 1,4-benzothiazinyl-alanine
2306. RE2620: 3,3',5' - triiodothyronine <=> Iodide + 3,3'-diiodo-L-thyronine
2307. RE0910: 3,3',5' - triiodothyronine => 3,3',5'-triiodo-L-thyronine 4'-O-sulfate
2308. RE0914: 3,3',5' - triiodothyronine <=> 3',5'-diiodo-L-thyronine
2309. RE0921: 3,3',5' - triiodothyronine => 3,3',5'-triiodo-L-thyronine-beta-D-glucuronoside
2310. RN0018: 3,3',5' - triiodothyronine => 3,3',5'-triiodothyroacetate-beta-D-glucuronoside
2311. RE0912: 3,3'-diiodo-L-thyronine => 3,3'-diiodo-L-thyronine 4'-O-sulfate
2312. RE0923: 3,3'-diiodo-L-thyronine => 3,3'-diiodo-L-thyronine-beta-D-glucuronoside
2313. RE0908: 3,3'-diiodo-L-thyronine 4'-O-sulfate <=> 3,3'-diiodo-L-thyronine
2314. RE0917: 3',5'-diiodo-L-thyronine <=> 3'-monoiodo-L-thyronine
2315. RE0919: 3',5'-diiodo-L-thyronine => 3',5'-diiodo-L-thyronine-beta-D-glucuronoside
2316. RN0017: 3',5'-diiodo-L-thyronine => 3',5'-diiodothyroacetate
2317. RE0916: 3',5'-diiodo-L-thyronine 4'-O-sulfate <=> 3',5'-diiodo-L-thyronine
2318. RE0918: 3'-monoiodo-L-thyronine 4'-O-sulfate <=> 3'-monoiodo-L-thyronine
2319. RE0924: 3,5,3',5'-tetraiodothyroacetate => 3,5,3',5'-tetraiodothyroacetate-beta-D-glucuronoside
2320. RE0925: 3,3',5'-triiodothyroacetate => 3,3',5'-triiodothyroacetate-beta-D-glucuronoside
2321. RE0927: 3,5,3'-triiodothyroacetate => 3,5,3'-triiodothyroacetate-beta-D-glucuronoside
2322. RE0928: 3',5'-diiodothyroacetate => 3',5'-diiodothyroacetate-beta-D-glucuronoside
2323. RE1651: dopaminochrome <=> aminochrome o-semiquinone
2324. RE2525: dopaminochrome <=> 5-S-glutathionyl-aminochrome reduced
2325. RE3096: dopamine o-quinone <=> dopaminochrome
2326. RE2296: dopamine o-quinone <=> 5-S-glutathionyl-dopamine
2327. RE2520: adrenochrome <=> adrenochrome o-semiquinone
2328. RE2522: adrenochrome <=> 5-S-glutathionyl-adrenochrome hydroquinone
2329. RE2521: noradrenochrome <=> noradrenochrome o-semiquinone
2330. RE2523: noradrenochrome <=> 5-S-glutathionyl-noradrenochrome hydroquinone
2331. RE1920: salsolinol 1-carboxylate => salsoline-1-carboxylate
2332. RE1921: salsolinol 1-carboxylate <=> 1,2-dehydrosalsolinol
2333. RN0015: 1,4-benzothiazinyl-alanine => pheomelanin
2334. RE3263: N,N-dimethyldopaminequinone <=> N,N-dimethylindoliumolate
2335. R00135: Peptide <=> L-Proline + Peptide
2336. R00149: NH3 + CO2 => Carbamoyl phosphate
2337. R00178: S-Adenosyl-L-methionine => S-Adenosylmethioninamine
2338. R00894: L-Glutamate + L-Cysteine => gamma-L-Glutamyl-L-cysteine
2339. R00243: L-Glutamate => 2-Oxoglutarate
2340. R00248: L-Glutamate => 2-Oxoglutarate
2341. R00253: L-Glutamate => L-Glutamine
2342. R00261: L-Glutamate => 4-Aminobutanoate
2343. R00259: L-Glutamate => N-Acetyl-L-glutamate
2344. R00239: L-Glutamate => L-Glutamyl 5-phosphate
2345. R00254: L-Glutamate => N-Carbamyl-L-glutamate
2346. R03651: L-Glutamate => L-Glutamyl-tRNA(Gln)
2347. R00270: 2-Oxoglutarate => 4-Oxoglutaramate
2348. R00258: L-Alanine + 2-Oxoglutarate <=> Pyruvate + L-Glutamate
2349. RE1899: L-Lysine + Spermidine <=> 1,3-Diaminopropane + deoxyhypusine
2350. R00355: L-Aspartate + 2-Oxoglutarate <=> Oxaloacetate + L-Glutamate
2351. R00578: L-Aspartate + L-Glutamine => L-Asparagine + L-Glutamate
2352. R00357: L-Aspartate => Oxaloacetate
2353. R00489: L-Aspartate => beta-Alanine
2354. R03647: L-Aspartate => L-Aspartyl-tRNA(Asn)
2355. R01262: Glutathione + L-Amino acid <=> Cys-Gly + (5-L-Glutamyl)-L-amino acid
2356. R00094: Glutathione <=> Oxidized glutathione
2357. R00115: Glutathione <=> Oxidized glutathione
2358. R00274: Glutathione => Oxidized glutathione
2359. R03167: Glutathione <=> Oxidized glutathione
2360. R00494: Glutathione => Cys-Gly + L-Glutamate
2361. R03646: L-Arginine + tRNA(Arg) => L-Arginyl-tRNA(Arg)
2362. R00551: L-Arginine => L-Ornithine + Urea
2363. R00566: L-Arginine => Agmatine
2364. R00557: L-Arginine => L-Citrulline
2365. R00558: L-Arginine => N-(omega)-Hydroxyarginine
2366. R03652: L-Glutamine + tRNA(Gln) => Glutaminyl-tRNA
2367. R00256: L-Glutamine => L-Glutamate
2368. R00670: L-Ornithine => Putrescine
2369. R00667: L-Ornithine <=> L-Glutamate 5-semialdehyde
2370. R01151: Putrescine => 4-Aminobutanal
2371. R01154: Putrescine => N-Acetylputrescine
2372. R03661: L-Proline + tRNA(Pro) => L-Prolyl-tRNA(Pro)
2373. R01252: L-Proline => trans-4-Hydroxy-L-proline
2374. R01248: L-Proline <=> (S)-1-Pyrroline-5-carboxylate
2375. R01251: L-Proline <=> (S)-1-Pyrroline-5-carboxylate
2376. R03648: L-Asparagine + tRNA(Asn) => L-Asparaginyl-tRNA(Asn)
2377. RE2032: L-Asparagine <=> N-acetyl-L-asparagine
2378. R01398: Carbamoyl phosphate + L-Ornithine => L-Citrulline
2379. R01157: Agmatine => Putrescine
2380. R00713: Succinate semialdehyde <=> Succinate
2381. RE1234: Spermidine <=> N1-Acetylspermidine
2382. RE1235: Spermidine <=> N8-Acetylspermidine
2383. RE0828: Spermidine => spermidine monoaldehyde 1
2384. RE0689: Spermidine => spermidine monoaldehyde 2
2385. RE1897: Spermidine <=> dehydrospermidine
2386. R01954: L-Citrulline + L-Aspartate => N-(L-Arginino)succinate
2387. R01648: 4-Aminobutanoate <=> Succinate semialdehyde
2388. R01989: 4-Aminobutanoate <=> 4-Guanidinobutanoate
2389. R01987: 4-Aminobutanoate => 4-Acetamidobutanoate
2390. R00359: D-Aspartate => Oxaloacetate